CCDC47 (Homo sapiens): relations recorded in Comparative Toxicogenomics Database
Gene-to-gene relations here were derived automatically, often by joining two papers through a shared chemical. They need not mean that one gene acts on the other.

CCDC47 has its expression controlled by FGF2 [PMID 37664457]; INS [PMID 28628672].
CCDC47 has its state changed by ADIPOQ [PMID 19081562, 27156127]; AKR1C3 [PMID 19010312, 20036328, 27156127]; BMP15 [PMID 22366471, 27156127]; BMP2 [PMID 23313114, 27156127]; CGA [PMID 19501113, 20378682, 22451503, 27156127]; CGB3 [PMID 8263139, 18191855, 19368227, 20130263, 22429990, 22461451 and 2 more]; CGB5 [PMID 8263139, 18191855, 19368227, 20130263, 22429990, 22461451 and 2 more]; CGB8 [PMID 8263139, 18191855, 19368227, 20130263, 22429990, 22461451 and 2 more]; COMT [PMID 15288375, 27156127]; CYP19A1 [PMID 9435150, 16024248, 16030167, 16054388, 16569475, 21259292 and 4 more]; CYP1A1 [PMID 27156127, 31374317]; CYP2C19 [PMID 9714305, 27156127]; ESR1 [PMID 16061840, 27156127]; ESRRA [PMID 20351196, 27156127]; FGF8 [PMID 27156127]; FGF9 [PMID 22798350, 27156127]; FSHB [PMID 8263139, 17028438, 18535249, 19081562, 19501113, 22067323 and 12 more]; GDF9 [PMID 22366471, 27156127]; HSD17B1 [PMID 16054388, 18855374, 27156127]; HSD17B12 [PMID 16166196, 17280614, 17641292, 27156127]; HSD17B2 [PMID 16054388, 27156127]; HSD17B4 [PMID 16054388, 27156127]; HSD17B7 [PMID 16054388, 27156127]; IGF1 [PMID 17656051, 19081562, 21239528, 21315524, 22798350, 23152920 and 2 more]; IGF2 [PMID 24055520, 27156127].
CCDC47 has its state changed by LHB [PMID 8263139, 19394185, 23433069, 27156127]; NAMPT [PMID 23315983, 27156127]; PRL [PMID 2943108, 12650681, 27156127]; SULT1E1 [PMID 27156127]; TGFB1 [PMID 18635743, 27156127]; TNF [PMID 16030167, 27156127].
CCDC47 is affected by 17beta-estradiol [PMID 27156127]; 3-isobutyl-1-methyl-7H-xanthine [PMID 28628672]; 4,4'-sulfonyldiphenol [PMID 28628672]; Aflatoxin B2 alpha [PMID 30157460]; Arsenic [PMID 25304211]; Arsenic Trioxide [PMID 20458559]; CGP 52608 [PMID 28238834]; Cuprizon [PMID 34122009]; MeIQx [PMID 20816883]; Resveratrol [PMID 23557933]; aristolochic acid A [PMID 33212167]; benzo[a]pyrene diol epoxide I [PMID 20018196]; bisphenol A [PMID 34186270, 37567409]; bisphenol F [PMID 28628672]; clozapine [PMID 34122009]; cobalt dichloride [PMID 19376846]; coumestrol [PMID 19167446]; dexamethasone [PMID 28628672]; hydralazine [PMID 17183730]; indometacin [PMID 28628672]; ivermectin [PMID 32959892]; paracetamol [PMID 22230336]; ribonucleotide; valproic acid [PMID 17183730, 17292431, 21427059, 23179753, 25979313, 37505509].
CCDC47 is in a complex with ESR1; RORA.